microRNA: hsa-miR-29b-2-5p
Species: Homo sapiens
Database: DIANA-TarBase

Experimentally supported targets (205):
ABCA5, ACIN1, ADIPOR2, AFG2A, AKAP9, ALB, APP, APPBP2, ARFGEF3, ARHGAP19, ATL2, ATP2B4, ATP6V0E1, AXL, BACH1, BAG6, BICRAL, BROX, C5orf24, CARINH, CCNI, CCT7, CDC14A, CHD9, CHMP2B,
CIC, CISD2, CLIC1, CLN3, CMIP, CNOT7, COG5, COL12A1, COL3A1, COL6A1, COPB2, DAZAP1, DCK, DCP2, DCTN4, DDX3X, DENND4A, DHX40, DIABLO, DIP2B, DLC1, DLG1, DNAJB4, DST, DVL3,
E2F8, EIF3I, ELP1, EMC4, ENTPD1, EP300, ERCC3, EVL, FADS1, FAM91A1, FGF5, FHIP2A, FRMD6, FSTL1, G3BP2, GAPVD1, GATAD1, GDI2, GFOD2, GNA12, GNA13, GOLGA2, GPATCH8, HADHA, HERC2,
HIPK2, HNRNPA2B1, HNRNPC, HSPA13, HSPA8, IARS1, ICE1, IGF1R, IQGAP1, IRF2, JCAD, KAT6A, KCNJ16, KDM2A, KDM5A, KHDC4, KIAA1217, KLF10, LARP1, LBR, LGALS8, LIF, LIG4, LRP12, LTBP4,
LTN1, MAML2, MAP1B, MAP4K3, MAT2A, MEIS1, MGA, MICAL3, MME, MYO1B, MYO9B, N4BP1, NCOA4, NFIL3, NFX1, NR2F2, NR3C1, NRAS, NSD1, NSMAF, NUP62, OGA, OSER1, PABPC1, PDE4DIP,
PELI1, PHB1, PHF21A, PHLDA1, PKIA, PLD6, PLEKHA8, PLXNA1, PLXNC1, POU2F2, PPARA, PPP1CB, PRPF40A, PRRC2A, PRRC2B, PRRC2C, PTPN9, PTPRF, PTTG1IP, PYHIN1, RAB1A, RANBP10, RANBP9, RBM27, RBMS1,
RCAN3, REXO2, RFTN1, RPL27A, RPS29, RRAGD, SACK1D, SFT2D1, SGK1, SLC11A2, SLC35F2, SLC38A9, SLC39A6, SMARCA5, SMC1A, SNTB2, SPCS1, SRGN, SRPRA, SUCO, TASOR2, TBC1D23, TBL1X, TBX21, TFRC,
THBS2, THRAP3, THSD4, TMED4, TMEM184C, TMEM200A, TMEM35B, TNIP1, TNRC6A, TOP1, TSN, TSPYL1, TTC3, TTN, UBE4B, UST, VPS13A, WEE1, WNK1, YEATS2, ZCCHC3, ZEB1, ZFHX3, ZG16, ZKSCAN1,
ZNF202, ZNF44, ZNF624, ZNF678, ZSCAN9
